Pathway figure: Comparison of gene expression levels of phytohormone biosynthetic genes
Paper: A study of phytohormone biosynthetic gene expression using a circadian clock-related mutant in rice. Hironori Itoh, et al. Plant Signal Behav. 2011 Dec 1;6(12):1932-1936. PMC3337181, F1

Caption: Comparison of gene expression levels of phytohormone biosynthetic genes. Average mRNA levels during 24 h in the wild-type (WT) and osgi-1 plants are indicated as single color gradient. Their ratios (FC; fold change) between WT and osgi-1 are indicated as different color gradient. Red and green colors indicate higher and lower expression in osgi-1 mutant, respectively. A simplified view of each phytohormone biosynthetic pathway and genes involved in the indicated step are described in left sides of the expression data. Asterisks on right shoulder of gene name indicate that peaked expression level was lower than 26. Color gradient display was drawn by means of software, MeV_4_7.
